# Caloxanthin
KEGG compound C16282

Properties:
* Formula: C40H56O3
* Exact mass: 584.4229
* Mol weight: 584.87

Reactions:
* Zeaxanthin <=> Caloxanthin (R07841)
* Caloxanthin <=> Nostoxanthin (R07842)

Pathways:
* Carotenoid biosynthesis (map00906)

Classification:
* Lipids > PR  Prenol lipids > PR01 Isoprenoids > PR0107 C40 isoprenoids (tetraterpenes)

Cross-references:
* PubChem: 47205590
* ChEBI: 80419
* LIPIDMAPS: LMPR01070134
* KNApSAcK: C00022906
* NIKKAJI: J39.990F
